Flavin reductase (NADH) (ctcQ, UniProt S4S3E3)

Organism: Kitasatospora aureofaciens
EC: 1.5.1.36

Reactions catalysed:
Tetracycline + FADH + Chloride ion + Oxygen + Hydrogen Ion <=> Chlortetracycline + FAD + Water

Function:
Catalyzes the reduction of flavin by NADH. Subsequently, the reduced flavins is transferred to the tetracycline 7-halogenase CtcP.